Pathway figure: Proposed model for the mechanism of Vpx-mediated nuclear import of HIV-2/SIV genome
Paper: Viral protein X unlocks the nuclear pore complex through a human Nup153-dependent pathway to promote nuclear translocation of the lentiviral genome. Satya Prakash Singh, et al. Mol Biol Cell. 2020 Feb 15;31(4):304-317. PMC7183765, F6

Caption: Proposed model for the mechanism of Vpx-mediated nuclear import of HIV-2/SIV genome. Host cell MAPK/ERK-2 phosphorylates Vpx. The fusion between virus and host cell membrane resulted in the release of viral core into the host cell cytoplasm. The gradual disintegration of CA molecules and synthesis of viral DNA resulted in the formation of the viral PIC. Interaction of PIC-associated Vpx with Nup153 at NPC promotes the nuclear translocation of the viral genome. SU, envelope surface unit; TM, envelope transmembrane protein; MA, matrix; CA, capsid; NC, nucleocapsid; RT, reverse transcriptase; IN, integrase; NPC, nuclear pore complex.
